RHEA:58152: phosphonoacetaldehyde + NAD(+) + H2O = phosphonoacetate + NADH + 2 H(+)

Left side:
- phosphonoacetaldehyde [phosphonoacetaldehyde(1−)]: CHEBI:58383; formula C2H4O4P, charge -1; SMILES O=CCP(=O)([O-])O
- NAD(+) [NAD(1−)]: CHEBI:57540; formula C21H26N7O14P2, charge -1; SMILES NC(=O)c1ccc[n+]([C@@H]2O[C@H](COP(=O)([O-])OP(=O)([O-])OC[C@H]3O[C@@H](n4cnc5c(N)ncnc54)[C@H](O)[C@@H]3O)[C@@H](O)[C@H]2O)c1
- H2O [water]: CHEBI:15377; formula H2O, charge 0; SMILES O
Right side:
- phosphonoacetate [hydrogen phosphonatoacetate(2−)]: CHEBI:57488; formula C2H3O5P, charge -2; SMILES O=C([O-])CP(=O)([O-])O
- NADH [NADH(2−)]: CHEBI:57945; formula C21H27N7O14P2, charge -2; SMILES NC(=O)C1=CN([C@@H]2O[C@H](COP(=O)([O-])OP(=O)([O-])OC[C@H]3O[C@@H](n4cnc5c(N)ncnc54)[C@H](O)[C@@H]3O)[C@@H](O)[C@H]2O)C=CC1
- 2 x H(+) [hydron]: CHEBI:15378; formula H, charge 1; SMILES [H+]
Reaction SMILES (left to right): [H]C(=O)CP(=O)([O-])O.NC(=O)C1=CC=C[N+]([C@@H]2O[C@H](COP(=O)([O-])OP(=O)([O-])OC[C@H]3O[C@@H](N4C=NC5=C4N=CN=C5N)[C@H](O)[C@@H]3O)[C@@H](O)[C@H]2O)=C1.[H]O[H]>>O=C([O-])CP(=O)([O-])O.NC(=O)C1=CN([C@@H]2O[C@H](COP(=O)([O-])OP(=O)([O-])OC[C@H]3O[C@@H](N4C=NC5=C4N=CN=C5N)[C@H](O)[C@@H]3O)[C@@H](O)[C@H]2O)C=CC1.[H+].[H+]
Status: approved, chemically balanced.
Cross-references: MetaCyc RXN-12513; KEGG R04251

Enzymes curated in Swiss-Prot (1 proteins, 1 organisms):
- Rhizobium meliloti (strain 1021) (Ensifer meliloti) (Sinorhizobium meliloti): phnY, Phosphonoacetaldehyde dehydrogenase (Q92UV7; experimental; PMID:24361046)

Literature: PMID:24361046, PMID:21543322
